Relations of Homo sapiens RANBP3 in NCI Pathway Interaction Database, through Pathway Commons
The pairs below are inferred automatically from reactions and complexes. Any citations are for those, not for the pair itself.

RANBP3 changes the state of CTNNB1 [PMID 15684397, 16314428].
RANBP3 controls transport of CTNNB1 [PMID 15684397, 16314428].